Organism: Mesorhizobium japonicum (strain LMG 29417 / CECT 9101 / MAFF 303099) (Mesorhizobium loti (strain MAFF 303099))

Member: 5-formyl-3-hydroxy-2-methylpyridine 4-carboxylate 5-dehydrogenase, gene fhmpcd1 (mlr6793), UniProt Q988C8, EC 1.2.1.100
  5-formyl-3-hydroxy-2-methylpyridine-4-carboxylate + NAD(+) + H2O => 5-hydroxy-6-methylpyridine-3,4-dicarboxylate + NADH + 2 H(+) [RHEA:19693] PMID:19218190
  5-formyl-3-hydroxy-2-methylpyridine-4-carboxylate + NADH + H(+) => 4-pyridoxate + NAD(+) [RHEA:63260] PMID:19218190
  Function: Involved in the degradation of pyridoxine (vitamin B(6)). Catalyzes the oxidation of 5-formyl-3-hydroxy-2-methylpyridine-4-carboxylate (FHMPC) by NAD(+) to 5-hydroxy-6-methylpyridine-3,4-dicarboxylate (HMPDC) (PubMed:19218190). Can also catalyze the reduction of FHMPC by NADH to 4-pyridoxic acid (PubMed:19218190).
  Evidence for the pathway: experimental (PMID:19218190)
Member: 2-(acetamidomethylene)succinate hydrolase, gene mlr6787, UniProt Q988D4, EC 3.5.1.29
  2-(acetamidomethylene)succinate + 2 H2O + H(+) = succinate semialdehyde + acetate + NH4(+) + CO2 [RHEA:10432] PMID:18635903
  Function: Catalyzes the final reaction in the degradation of vitamin B6 from (E)-2-(acetamidomethylene)succinate (E-2AMS) to produce succinic semialdehyde, acetate, ammonia and carbon dioxide.
  Evidence for the pathway: experimental (PMID:18635903)
Member: 3-hydroxy-2-methylpyridine-4,5-dicarboxylate 4-decarboxylase, gene mlr6791, UniProt Q988D0, EC 4.1.1.51
  5-hydroxy-6-methylpyridine-3,4-dicarboxylate + H(+) = 3-hydroxy-2-methylpyridine-5-carboxylate + CO2 [RHEA:13669] PMID:17973403
  Cofactors: Mn(2+)
  Function: Involved in the catabolism of pyridoxal 5-phosphate (Vitamin B6). Catalyzes the decarboxylation of 3-hydroxy-2-methylpyridine-4,5-dicarboxylate to yield 3-hydroxy-2-methylpyridine-5-carboxylate. The decarboxylation proceeds by an aldolase-like mechanism in which the binding of the substrate frees Glu-73 residue from its interaction with manganese ion replacing it by an interaction with the hydroxyl group from the substrate. Glu-73 residue then provides the proton for the keto-enol tautomerization. The decarboxylation reaction is analogous to the retroaldol reaction except that it does not need a base as the carboxylate is likely to be deprotonated under the reaction conditions.
  Evidence for the pathway: curator inference (PMID:17973403)
Member: 4-pyridoxate dehydrogenase, gene padh1 (mlr6792), UniProt Q988C9, EC 1.1.99.42
  4-pyridoxate + A = 5-formyl-3-hydroxy-2-methylpyridine-4-carboxylate + AH2 [RHEA:17085] PMID:18216065
  Cofactors: FAD
  Location: Cell inner membrane; Peripheral membrane protein
  Evidence for the pathway: curator inference (PMID:18216065)

Sub-pathway: 4-pyridoxate from pyridoxal
Step 1 of 2: Pyridoxal 4-dehydrogenase, gene pldh-t (mlr6807), UniProt Q988B7, EC 1.1.1.107
  pyridoxal + NAD(+) = 4-pyridoxolactone + NADH + H(+) [RHEA:21336] PMID:16824480
  Function: Involved in the degradation of pyridoxine or pyridoxamine (free, phosphate-unbound, forms of vitamin B6). Oxidizes pyridoxal to 4-pyridoxolactone, but does not have activity toward pyridoxal 5'-phosphate, pyridoxine, pyridoxamine, pyridoxamine 5'-phosphate, 4-phthalaldehyde, 2-nitrobenzaldehyde, pyridine, formaldehyde, 2-carboxybenzaldehyde or sugars.
  Evidence for the pathway: experimental (PMID:16824480)
Step 2 of 2: 4-pyridoxolactonase, gene mlr6805, UniProt Q988B9, EC 3.1.1.27
  4-pyridoxolactone + H2O = 4-pyridoxate + H(+) [RHEA:14301] PMID:16226926, PMID:24699732
  Cofactors: Zn(2+)
  Regulation: Inhibited by Hg(2+).
  Evidence for the pathway: experimental (PMID:16226926)

Pathway: B6 vitamer degradation (cofactor degradation) in Mesorhizobium japonicum (strain LMG 29417 / CECT 9101 / MAFF 303099) (Mesorhizobium loti (strain MAFF 303099)).
